Pathway figure: Smooth Muscle Heterogeneity and Plasticity in Health and Aortic Aneurysmal Disease
Paper: Smooth Muscle Heterogeneity and Plasticity in Health and Aortic Aneurysmal Disease. Yunwen Hu, et al. Int J Mol Sci. 2023 Jul;24(14):11701. PMC10380637, F1

Caption: VSMC phenotypic diversity in hereditary AAs. The aortic wall consists of VSMCs from different embryonic origins that respond unevenly to genetic defects that directly or indirectly regulate VSMC contractile phenotype, which results in heterogeneous susceptibility to aortic diseases. (A) provides an overview of the origin of VSMCs in the aortic wall. The ascending aorta is composed of VSMCs derived from SHF and CNC. The former wraps outside of the latter in a “sleeve-shaped” form, However, mesoderm-derived VSMCs predominate in the abdominal aorta. (B) depicts a plausible hypothesis that the ascending aorta is susceptible to AAs and ADs when genetic defects are present. VSMCs with distinct embryonic backgrounds show different responses to signaling perturbations. Compared to CNC-derived VSMCs, SHF-derived VSMCs are more prone to lose their contractile phenotype and cause pathological ECM remodeling. This leads to a reduction in the strength of the aortic wall, making it susceptible to swelling. Moreover, the turbulent blood flow can easily cause tearing along the interface between the 2 VSMCs, leading to the occurrence of ADs in the presence of damaged endothelium. (C) shows the dysfunctional phenotypes of VSMCs from different origins with genetic defects. Fibrillin-1 is the primary protein found in the microfibril extensions of elastic lamellae, which are attached to focal adhesions on the surface of VSMCs. It is also associated with TGF-β binding proteins (LTBP), which are involved in the TGF-β signaling pathway. Genetic defects in fibrillin-1 (MFS) and defects in the TGF-β signaling pathway (LDS) affect the phenotype of both VSMCs, with SHF-derived VSMCs being more susceptible to loss of the contractile phenotype. The direction of arrows indicates the trend of gene expression levels: upward represent upregulation, horizontal indicate stable expression levels, and downward indicate downregulation. Vascular smooth muscle cells, VSMCs; Secondary heart field, SHF; Cardiac neural crest, CNC; Extracellular matrix, ECM; Aortic aneurysms, AAs; Aortic dissections, ADs; Loeys-Dietz syndrome, LDS; Marfan syndrome, MFS.
